Immune regulatory mechanism of B
Association of alterations in transcriptomics and intestinal immune responses with Bifidobacterium longum BAA2573 in improving dextran sulfate sodium-induced colitis. Wujuan Hao, et al. BMC Gastroenterol. 2025;25(NA). PMC12317558, F7

Immune regulatory mechanism of B. longum BAA2573 in DSS-induced mice colitis. B. longum BAA2573 may ameliorate macrophage-associated immune disorders in colitis mice via reducing expression of inflammation-associated cytokines and regulating the PI3K-AKT and NK-κB signaling pathway
